SAGA complex, KAT2A variant
Organism: Homo sapiens
Complex Portal accession: CPX-900
Also called: STAGA complex; SPT3-TAF9-GCN5 acetyltransferase complex; SPT-ADA-GCN5 acetyltrasferase complex

A histone acetyltransferase transcriptional co-activator complex that preferably acetylates histone H3 and possibly H4. Acetyl-CoA-dependent and appears to require the presence of ATP-dependent chromatin remodeling factors to enable its coactivator activity. Recruited to the promoter region by co-operatively binding to factors such as MYC (P01106) and TP53 (P04637). Also has histone H2A and H2B deubiquitinase activity which counteracts heterochromatin silencing. Interacts with the UV-damaged DNA binding proteins DDB1 (Q16531) and DDB2 (Q92466), suggesting possible roles in transcription-coupled pre-mRNA splicing and DNA damage repair. SAGA complex has also been called STAGA complex, it is considered as the same complex in later publications (PMID:19114550, 25111486, 18206972, 15115762). The subunit composition also largely overlaps with TFTC complex (CPX-903) which has been separately described but may prove to be a different form of the same complex.

Properties: Organized into several functional submodules: a structural core including the activator binding module and consisting of TRRAP, TADA1, SUPT3H, SUPT20H, SUPT7L and the TAF subunits, a histone acetyltransferase (HAT) module consisting of ADA2B, ADA3, KAT2A and SGF29, a histone deubiquitinase (DUB) module consisting of ATXN7, ATXN7L3, ENY2 and USP22, and a splicing module consisting of SF3B3 and SF3B5. Inclusion of SF3B5 is based on orthology from Drosophila melanogaster (PMID:27185460).

Gene Ontology: cysteine-type deubiquitinase activity (GO:0004843); H3 histone acetyltransferase activity (GO:0010484); positive regulation of transcription, DNA-templated (GO:0045893); zinc ion binding (GO:0008270); regulation of DNA repair (GO:0006282); transcription coactivator activity (GO:0003713); p53 binding (GO:0002039); transcription coactivator binding (GO:0001223); regulation of RNA splicing (GO:0043484); SAGA complex (GO:0000124)

Components:
- zinc atom (CHEBI:27363)
- ATXN7 (Ataxin-7, UniProt O15265)
- SUPT3H (Transcription initiation protein SPT3 homolog, UniProt O75486)
- TADA3 (Transcriptional adapter 3, UniProt O75528)
- TAF5L (TAF5-like RNA polymerase II p300/CBP-associated factor-associated factor 65 kDa subunit 5L, UniProt O75529)
- SUPT7L (STAGA complex 65 subunit gamma, UniProt O94864)
- TAF10 (Transcription initiation factor TFIID subunit 10, UniProt Q12962)
- ATXN7L3 (Ataxin-7-like protein 3, UniProt Q14CW9)
- SF3B3 (Splicing factor 3B subunit 3, UniProt Q15393)
- TAF12 (Transcription initiation factor TFIID subunit 12, UniProt Q16514)
- TAF9 (Transcription initiation factor TFIID subunit 9, UniProt Q16594)
- TADA2B (Transcriptional adapter 2-beta, UniProt Q86TJ2)
- SUPT20H (Transcription factor SPT20 homolog, UniProt Q8NEM7)
- KAT2A (Histone acetyltransferase KAT2A, UniProt Q92830)
- TADA1 (Transcriptional adapter 1, UniProt Q96BN2)
- SGF29 (SAGA-associated factor 29, UniProt Q96ES7)
- SF3B5 (Splicing factor 3B subunit 5, UniProt Q9BWJ5)
- ENY2 (Transcription and mRNA export factor ENY2, UniProt Q9NPA8)
- USP22 (Ubiquitin carboxyl-terminal hydrolase 22, UniProt Q9UPT9)
- TRRAP (Transformation/transcription domain-associated protein, UniProt Q9Y4A5)
- TAF6L (TAF6-like RNA polymerase II p300/CBP-associated factor-associated factor 65 kDa subunit 6L, UniProt Q9Y6J9)

EC: 3.4.19.12, 2.3.1.48
Rhea reactions: RHEA:21992
Reactome: R-HSA-3322956
hu.MAP: huMAP3_02107.1
Evidence: biological system reconstruction evidence based on inference from background scientific knowledge used in manual assertion (ECO:0005547)
References: PMID 28964624, PMID 32140746, PMID 19114550, PMID 25111486, PMID 18206972, PMID 15115762, PMID 11564863, PMID 18250150, PMID 18936164, PMID 27185460, PMID 32616828, PMID 33004486, PMID 34112237